Sterols, Oxysterols, and Accessible Cholesterol: Signalling for Homeostasis, in Immunity and During Development
Sterols, Oxysterols, and Accessible Cholesterol: Signalling for Homeostasis, in Immunity and During Development. William J. Griffiths, et al. Front Physiol. 2021;12:723224. PMC8531217, F12

Model of coronavirus entry via the early pathway. Upper panel, virus binds to the cell surface ACE2 receptor. The membrane-bound TMPRSS2 enzyme triggers the early fusion pathway by proteolytic cleavage of the spike protein to induce the fusion-competent state of the protein. Membrane fusion proceeds and results in release of viral RNA into the cytoplasm. Membrane fusion is dependent on sufficient accessible cholesterol in the plasma membrane. Lower panel, 25-HC inhibits membrane-fusion and replication. This is achieved by reducing accessible cholesterol in the plasma membrane. Data from indicate that this is achieved by activating the endoplasmic reticulum enzyme ACAT/SOAT which esterifies cholesterol. An alternative explanation is 25-HC binding to INSIG and reducing cholesterol biosynthesis and up-take.

Text mining of the figure suggests these Homo sapiens genes: ACE2, TMPRSS2, SCAP
Text mining of the figure suggests these Mus musculus genes: Ace2, Tmprss2, Scap
